dolichol (Homo sapiens): relations recorded in Recon X
Pathway Commons derived these pairs by rule from the database's reactions. Any PMIDs belong to those reactions, and may not test the pair.

dolichol is produced from dolichyl phosphate(2-).
dolichol is used to produce CDP(3-) [PMID 12213788, 17273964]; dolichyl phosphate(2-) [PMID 12213788, 17273964].
dolichol reacts with CTP(4-) [PMID 12213788, 17273964, 22242004].